Organisms with evidence: Arabidopsis thaliana col
Source: MetaCyc

Reaction steps:
1. prenyl diphosphate + an adenosine37 in tRNA => N6-dimethylallyladenosine37 in tRNA + diphosphate (EC 2.5.1.75)
   enzyme: tRNA dimethylallyltransferase [Escherichia coli], encoded by miaA (b4171); cofactors: Mg2+; inhibited by ADP (competitive), diphosphate, ATP (competitive); located in cytosol
   enzyme: tRNA dimethylallyltransferase [Arabidopsis thaliana], encoded by IPT2 (At2g27760); located in cytoplasm
2. N6-dimethylallyladenosine37 in tRNA + oxygen + a reduced unknown electron carrier => cis-hydroxy-prenyl-tRNA + H2O + an oxidized unknown electron carrier
   no enzyme is linked to this step in the database
3. cis-hydroxy-prenyl-tRNA => cis-zeatin riboside monophosphate
   no enzyme is linked to this step in the database
4. cis-zeatin riboside monophosphate + H2O => cis-zeatin riboside + phosphate
   no enzyme is linked to this step in the database
5. cis-zeatin riboside + H2O => D-ribofuranose + cis-zeatin
   no enzyme is linked to this step in the database

Genes (2): miaA, IPT2

Pathway name: cis-zeatin biosynthesis

Identifier: PWY-2781
Synonyms: cis-cytokinins biosynthesis; tRNA-dependent cytokinin biosynthesis
Pathway class: Cytokinin Biosynthesis
Linked pathways: cis-zeatin -> cytokinin-O-glucosides biosynthesis; prenyl diphosphate -> mevalonate pathway I (eukaryotes and bacteria)
Expected taxonomic range: Embryophyta
References: PMID 12231873, 9701607, 11999372, 14726522, 12228609

Summary:
General Background

cytokinins have profound physiological roles in plants, e.g. promotion of cell division, release of lateral buds from apical dominance, and delay of senescence. The biological activity of cytokinins have long been studied. However, the uncertainty persists as to how different classes of cytokinins play different roles in plant development. The main form of cytokinin in plant cytoplasmic prenylated-tRNAs is cis-zeatin [Taller]. Although cis-zeatins can sometimes be found in plants in the tRNA-free form [PMID 12228609], and even be the predominant form of cytokinins in the species Cicer arietinum [PMID 9701607], the physiological relevance of cis-hydroxylated cytokinins remains unclear. Indeed, in plants, it has been shown that cis-cytokinins have only low activity. The most biologically-relevant cytokinins have a trans-hydroxylated N6 side-chain.

With the uncovered existence of a zeatin cis-trans isomerase [PMID 12231873] came the postulate that cis-type cytokinins could contribute to the synthesis of trans-type cytokinins. This possibility is however thought to be improbable [PMID 14726522]. In Arabidopsis thaliana the trans-type cytokinins are synthesized in plastids from DMAPP precursors originating from the plastidic methylerythritol phosphate pathway I. The cis-type cytokinins, on the other hand, are synthesized through prenylation of tRNA molecules in the cytosol using DMAPP precursors originating from the cytosolic mevalonate pathway.

About This Pathway

So far only one enzyme has been characterized for the tRNA-dependent cytokinin biosynthesis in Arabidopsis. The tRNA isopentenyltransferase activity of the enzyme encoded by IPT2 was demonstrated by heterologous expression of the gene in yeast [PMID 11999372]. To date no enzyme able to catalyze the stereo-specific hydroxylation of the isoprene side chain has been found and it is not known whether this hydroxylation step occurs after pentenylation of the tRNA adenine using DMAPP as a substrate or whether an hydroxylated analogue of DMAPP could give cis-zeatin-tRNA directly [PMID 11999372].
